BAG7 (SGD:S000005660)
GO-CAM causal activity model. Organism: Saccharomyces cerevisiae S288C.

Annotated activities:
- BAG7 has GTPase activator activity; input RHO1 [direct assay: PMID 12207708]
- BAG7 acts in negative regulation of Rho protein signal transduction [genetic interaction: PMID 12207708]
Other statements:
- BAG7 has no recorded location [no data found: GO_REF:0000015]